Reaction: Cholesterol ester (from FULLR2) (MNXM10930) + 1-tetradecanoyl-sn-glycero-3-phosphoethanolamine (MNXM1369092) = phosphatidylethanolamine (MNXM115) + cholesterol (MNXM726122)
Not balanced or not checked.

The same reaction in each source database:
- BiGG: Cholesterol ester (from FULLR2) + 1-Myristoylglycerophosphoethanolamine (C14:0 Pe) = Chsterol c + Phosphatidylethanolamine (homo sapiens)

Names: Lecithin-Cholesterol Acyltransferase, Formation of 1-Myristoylglycerophosphoethanolamine (C14:0 Pe)

Source identifiers: BiGG LCAT45e
MetaNetX MNXR159134
